Target: SLFN14
Organism: Homo sapiens
Identifier: P0C7P3
Protein name: Protein SLFN14

Regulation collected from pathway and interaction resources:
- FOXP3 (Forkhead box protein P3) regulates transcription of SLFN14 [HTRIdb; PMID 20554955]

Intercellular roles and location: intracellular